MNXR166218: alcohol sulfotransferase

Reaction: adenosine 3',5'-bisphosphate + an alkyl sulfate = 3'-phosphoadenylyl sulfate + an alcohol
Not balanced or not checked.
Compounds:
- adenosine 3',5'-bisphosphate (MNXM1103458; chebi:58343), C10H11N5O10P2, charge -4, SMILES NC1=NC=NC2=C1N=CN2[C@@H]1O[C@H](COP(=O)([O-])[O-])[C@@H](OP(=O)([O-])[O-])[C@H]1O
- an alkyl sulfate (MNXM730095; chebi:83414), H3O4S*, charge -1, SMILES [H][*]([H])([H])OS(=O)(=O)[O-]
- 3'-phosphoadenylyl sulfate (MNXM1104555; chebi:58339), C10H11N5O13P2S, charge -4, SMILES NC1=NC=NC2=C1N=CN2[C@@H]1O[C@H](COP(=O)([O-])OS(=O)(=O)[O-])[C@@H](OP(=O)([O-])[O-])[C@H]1O
- an alcohol (named as in the source reaction)
EC numbers: 2.8.2.2 (alcohol sulfotransferase)

The same reaction in each source database:
- Rhea 22552: an alcohol + 3'-phosphoadenylyl sulfate = an alkyl sulfate + adenosine 3',5'-bisphosphate + H(+)
